jinhong
Homo sapiens, Comparative Toxicogenomics Database, MeSH C527191

Jinhong results in decreased expression of protein:
- CRP, IL17A, IL6, TNF (PMID 36539071)
